1,N(6)-ethenoadenine
Homo sapiens, Comparative Toxicogenomics Database, MeSH C004981

Interactions in context:
- ALKBH2 protein results in increased metabolism of 1,N(6)-ethenoadenine (PMID 32293880)
- MPG protein results in increased metabolism of 1,N(6)-ethenoadenine (PMID 10626224, 32293880)

Effects on cell and tissue processes:
- [MPG protein results in increased base-excision repair] which results in increased metabolism of 1,N(6)-ethenoadenine (PMID 32293880)
